Organism: Pseudomonas aeruginosa PAO1
Location: Cytoplasmic
General function: nitrogen compound metabolic process, glutamine biosynthetic process, polyamine catabolic process
Specific function: catalytic activity, glutamate-ammonia ligase activity

## Gene Ontology
Function: catalytic activity; glutamate-ammonia ligase activity
Process: nitrogen compound metabolic process; glutamine biosynthetic process; polyamine catabolic process

Protein: Glutamylpolyamine synthetase (pauA3, PA1566)